Organism: Homo sapiens
EC: 1.4.1.3
Location: Mitochondrion matrix
General function: Involved in oxidoreductase activity
Specific function: May be involved in learning and memory reactions by increasing the turnover of the excitatory neurotransmitter glutamate (By similarity).
Domains: ELFV_dehydrog (PF00208), ELFV_dehydrog_N (PF02812)

## Reactions
reaction R00243 (experimental data)
reaction R00248 (experimental data)

## Pathways
2-Hydroxyglutric Aciduria (D And L Form) (SMP00136); 4-Hydroxybutyric Aciduria/Succinic Semialdehyde Dehydrogenase Deficiency (SMP00243); Alanine, aspartate and glutamate metabolism (map00250); Arginine and proline metabolism (map00330); Arginine and proline metabolism (map00330); Arginine: Glycine Amidinotransferase Deficiency (AGAT Deficiency) (SMP00362); Argininemia (SMP00357); Argininosuccinic Aciduria (SMP00003); Carbamoyl Phosphate Synthetase Deficiency (SMP00002); Citrullinemia Type I (SMP00001); Creatine deficiency, guanidinoacetate methyltransferase deficiency (SMP00504); D-Glutamine and D-glutamate metabolism (map00471); Glucose-Alanine Cycle (SMP00127); Glutamate Metabolism (SMP00072); Glutaminolysis and Cancer (SMP02298); Guanidinoacetate Methyltransferase Deficiency (GAMT Deficiency) (SMP00188); Homocarnosinosis (SMP00385); Hyperinsulinism-Hyperammonemia Syndrome (SMP00339); Hyperornithinemia with gyrate atrophy (HOGA) (SMP00505); Hyperornithinemia-hyperammonemia-homocitrullinuria [HHH-syndrome] (SMP00506); Hyperprolinemia Type I (SMP00361); Hyperprolinemia Type II (SMP00360); L-arginine:glycine amidinotransferase deficiency (SMP00507); Nitrogen metabolism (map00910); Ornithine Aminotransferase Deficiency (OAT Deficiency) (SMP00363); Ornithine Transcarbamylase Deficiency (OTC Deficiency) (SMP00205); Prolidase Deficiency (PD) (SMP00207); Prolinemia Type II (SMP00208); Proximal tubule bicarbonate reclamation (map04964); Succinic semialdehyde dehydrogenase deficiency (SMP00567); The oncogenic action of D-2-hydroxyglutarate in  Hydroxygluaricaciduria (SMP02359); The oncogenic action of L-2-hydroxyglutarate in  Hydroxygluaricaciduria (SMP02358); Urea Cycle (SMP00059); Warburg Effect (SMP00654)

## Associated metabolites
Ammonia; L-Glutamic acid (PMID 17139284, 17016423, 8288265); Oxoglutaric acid; L-Aspartic acid; Guanosine triphosphate; NAD; NADH; NADP; NADPH; Famotidine; Water; Hexachlorophene (PMID 19531491, 570044); Hydrogen Ion

## Gene Ontology
Biological process: cellular nitrogen compound metabolic process; positive regulation of insulin secretion; glutamate catabolic process; glutamate biosynthetic process
Cellular component: mitochondrial matrix
Function: oxidoreductase activity; binding; catalytic activity
Molecular function: ADP binding; glutamate dehydrogenase (NAD+) activity; glutamate dehydrogenase [NAD(P)+] activity; leucine binding; ATP binding; identical protein binding; NAD+ binding; GTP binding
Process: cellular amino acid metabolic process; cellular amino acid and derivative metabolic process; metabolic process; oxidation reduction; cellular metabolic process

## References
PMID 15489334, PMID 1286669, PMID 19608861, PMID 19690332, PMID 19413330, PMID 15164054, PMID 3426581, PMID 3377777, PMID 3399399, PMID 3368458, PMID 8486350, PMID 429360, PMID 3585334, PMID 8314555, PMID 11254391, PMID 11903050, PMID 12054821, PMID 12653548, PMID 10338089, PMID 9571255, PMID 10636977, PMID 11214910, PMID 11297618

Protein: Glutamate dehydrogenase 1, mitochondrial (gene GLUD1, UniProt P00367, HMDBP00694, locus 10q23.3); also called GDH 1